3 reactions in ModelSEED biochemistry, ordered through shared intermediates.

1. NADH + O2 + 2 H+ + Carbon disulfide => H2O + NAD + H2S + Carbonyl sulfide
  RXN-8272.c, rxn24741
2. H2O + Carbonyl sulfide => CO2 + H+ + H2S
  RXN-1901.c, rxn23755; EC 3.13.1.7
3. 2 NADH + O2 + H+ + Carbon disulfide => H2O + 2 NAD + H2S + Carbonyl sulfide
  unnamed reaction, rxn47309

Name of this MetaCyc pathway: carbon disulfide oxidation II (aerobic)
Classes: Carbon Disulfide Degradation; Degradation/Utilization/Assimilation-Other; Degradation/Utilization/Assimilation